WNK kinases regulate HCO3− versus Cl− secretion across human airway epithelia
Inflammation as a Regulator of the Airway Surface Liquid pH in Cystic Fibrosis. Tayyab Rehman, et al. Cells. 2023 Apr;12(8). PMC10137218, F4

WNK kinases regulate HCO3− versus Cl− secretion across human airway epithelia. Model shows the with-no-lysine [K] (WNK) kinase signaling pathway in human CF airway epithelia lacking functional CFTR. Left panel: WNK1 and WNK2 signal via intermediate Ste20/SPS1-related proline-alanine-rich protein kinase/oxidative stress responsive 1 kinase (SPAK/OSR1) to regulate basolateral Na+-K+-2Cl− cotransporter (NKCC1) activity. Right panel: reducing WNK activity, inhibiting NKCC1, or removing Cl− from basolateral solution lower the intracellular [Cl−]. At the same time, these interventions also increase HCO3− secretion and alkalinize ASL. Higher pHASL improves epithelial host defenses which are otherwise impaired in CF. The mechanism by which WNK kinases and intracellular [Cl−] regulate apical and/or basolateral HCO3− transporters (CaCC, pendrin, NBC) remain unknown. Modified from Rehman et al. [101] and reproduced with permission. Copyright © 2022 American Thoracic Society. All rights reserved. The American Journal of Respiratory Cell and Molecular Biology is an official journal of the American Thoracic Society.

Automatic matches of the figure's words to Homo sapiens gene names (unchecked): ASL, WNK1, WNK2, OSR1
